GAPD enzyme module reactions in Escherichia coli
Subsystem of Haiman2020 Functional enzyme states in the E.coli glycolytic proteome metabolic model (BioModels MODEL2012150003), a genome-scale metabolic model of Escherichia coli. It holds 6 reactions and 1 gene.

reaction | equation | compartment | EC | gene rule | PMID
GAPD1 | E_GAPD + Nicotinamide-adenine-dinucleotide <=> E_GAPD_c_nad | cytosol | - | b1779 | -
GAPD3 | E_GAPD_c_nad + Glyceraldehyde 3-phosphate <=> E_GAPD_c_nad_g3p | cytosol | - | b1779 | -
GAPD5 | E_GAPD_c_nad_g3p + Phosphate <=> E_GAPD_c_nad_g3p | cytosol | - | b1779 | -
GAPD6 | E_GAPD_c_nad_g3p <=> E_GAPD_c_nadh_13dpg | cytosol | - | b1779 | -
GAPD4 | E_GAPD_c_nadh_13dpg <=> 3-Phospho-D-glyceroyl-phosphate + E_GAPD_c_nadh | cytosol | - | b1779 | -
GAPD2 | E_GAPD_c_nadh <=> E_GAPD + Nicotinamide-adenine-dinucleotide-reduced | cytosol | - | b1779 | -